Pathway figure: Coronavirus disease-2019: A review on the disease exacerbation via cytokine storm and concurrent management
Paper: Coronavirus disease-2019: A review on the disease exacerbation via cytokine storm and concurrent management. Haripriya Sunkara, et al. Int Immunopharmacol. 2021 Oct;99:108049-108049. PMC8343371, F3

Caption: Mechanism of activation/translocation of NF-κB signaling through toll like receptor (TLR) pathway. Upon stimulator binding (either viral components, or other stimuli) to the TLR-4, activation of two pathways- MYD88 dependent- and TRIF-dependent- pathways lead to activation of NF-κB signaling cascade and produce cytokines/chemokines. Inhibition of the IKK kinase can be a possible pathway to inhibit the NF-κB activation, and thereby inhibit the pro-inflammatory mediator-production.
